Causal activity model. Organism: Danio rerio.

1. activity of ahi1 [mutant phenotype: PMID 42116549]
   is causally upstream of or within cilium organization [mutant phenotype: PMID 42116549]
2. activity of rpgrip1l [mutant phenotype: PMID 42116549]
   is causally upstream of or within cilium organization [mutant phenotype: PMID 42116549]
3. activity of tmem67 [mutant phenotype: PMID 42116549]
   is causally upstream of or within cilium organization [mutant phenotype: PMID 42116549]

Gene products: ahi1, rpgrip1l, tmem67

Model: Cilium organization enabled by ahi1, rpgrip1l and tmem67 Drer